L-valine biosynthesis in Synechococcus sp. (strain CC9311)

Class: Amino-acid biosynthesis

Sub-pathway: L-valine from pyruvate
Step 2 of 4: Ketol-acid reductoisomerase (NADP(+)), gene ilvC (sync_0725), UniProt Q0IC80, EC 1.1.1.86
  (2R)-2,3-dihydroxy-3-methylbutanoate + NADP(+) = (2S)-2-acetolactate + NADPH + H(+) [RHEA:22068]
  (2R,3R)-2,3-dihydroxy-3-methylpentanoate + NADP(+) = (S)-2-ethyl-2-hydroxy-3-oxobutanoate + NADPH + H(+) [RHEA:13493]
  Cofactors: Mg(2+)
  Function: Involved in the biosynthesis of branched-chain amino acids (BCAA). Catalyzes an alkyl-migration followed by a ketol-acid reduction of (S)-2-acetolactate (S2AL) to yield (R)-2,3-dihydroxy-isovalerate. In the isomerase reaction, S2AL is rearranged via a Mg-dependent methyl migration to produce 3-hydroxy-3-methyl-2-ketobutyrate (HMKB). In the reductase reaction, this 2-ketoacid undergoes a metal-dependent reduction by NADPH to yield (R)-2,3-dihydroxy-isovalerate.
  Evidence for the pathway: by sequence model
